Reaction: 1-14:0-2-lysophosphatidylcholine + (9Z,12Z,15Z)-octadecatrienoate = Phosphatidylcholine(14:0/18:3(9Z,12Z,15Z)) + H2O
Not balanced or not checked.

The same reaction in each source database:
- BiGG: H+ + Alpha-Linolenic acid, C18:3, n-3 + 1-14:0-2-lysophosphatidylcholine = H2O H2O + Phosphatidylcholine(14:0/18:3(9Z,12Z,15Z))

Names: Phospholipase A2 (14:0/18:3(9Z,12Z,15Z)) (phosphatidylcholine)

Source identifiers: BiGG PLA2PC_MYRS_ALNA_c
MetaNetX MNXR160896
